MNXR182526: RXN-2043.n

Reaction: a long-linear alpha-D-glucan + H2O = 2 a short glucan
Not balanced or not checked.
Compounds:
- a long-linear alpha-D-glucan (MNXM7496; metacycM:Long-linear-glucans)
- H2O (WATER; mnx:WATER), H2O, charge 0, SMILES [H]O[H]
- a short glucan (MNXM9105; metacycM:Short-glucans)
EC numbers: 3.2.1.4 (cellulase)

The same reaction in each source database:
- ModelSEED rxn38364 (RXN-2043.n): H2O + Long-linear-glucans = 2 Short-glucans
